artemisinin
Mus musculus, Comparative Toxicogenomics Database, MeSH C031327

Artemisinin results in increased expression of mRNA:
- Cyp1a2, Cyp2e1, Cyp3a11 (PMID 17962186)
- Cyp2a5, Cyp2b10 (PMID 16919048)

Artemisinin results in increased activity of protein:
- Cyp2a5, Cyp2b10 (PMID 16919048)
- Nr1i3 (PMID 15761118)

Artemisinin affects the localization of protein:
- Nr1i3 (PMID 17962186)

Artemisinin results in increased activity of protein mutant form:
- Nr1i3 (PMID 21778469)

Interactions in context:
- artemisinin inhibits the reaction [trimethyltin chloride results in decreased expression of DLG4 protein] (PMID 36696940)
- artemisinin inhibits the reaction [trimethyltin chloride results in increased expression of PROK2 protein] (PMID 36696940)
- artemisinin inhibits the reaction [trimethyltin chloride results in increased expression of PROKR2 protein] (PMID 36696940)
- artemisinin inhibits the reaction [trimethyltin chloride results in increased expression of RELA protein] (PMID 36696940)
- artemisinin inhibits the reaction [trimethyltin chloride results in decreased expression of SYN1 protein] (PMID 36696940)
- artemisinin inhibits the reaction [trimethyltin chloride results in decreased expression of SYP protein] (PMID 36696940)
- artemisinin inhibits the reaction [trimethyltin chloride results in increased expression of TNF protein] (PMID 36696940)
